Curated chemical-gene interactions, Comparative Toxicogenomics Database
Organism: Mus musculus

Effects on cell and tissue processes:
- the compound results in increased negative regulation of potassium:proton exchanging ATPase activity, in Stomach (PMID 29248831)
- the compound results in increased positive regulation of wound healing, in Stomach (PMID 29248831)

Compound: lemongrass oil (MeSH C052901)
